Pathway: glycine biosynthesis
Organism: Clostridium botulinum (strain Loch Maree / Type A3)

Class: Amino-acid biosynthesis

Sub-pathway: glycine from L-serine
Step 1 of 1: Serine hydroxymethyltransferase, gene glyA (CLK_1980), UniProt B1KXQ5, EC 2.1.2.1
  (6R)-5,10-methylene-5,6,7,8-tetrahydrofolate + glycine + H2O = (6S)-5,6,7,8-tetrahydrofolate + L-serine [RHEA:15481]
  Cofactors: pyridoxal 5'-phosphate
  Location: Cytoplasm
  Function: Catalyzes the reversible interconversion of serine and glycine with tetrahydrofolate (THF) serving as the one-carbon carrier. This reaction serves as the major source of one-carbon groups required for the biosynthesis of purines, thymidylate, methionine, and other important biomolecules. Also exhibits THF-independent aldolase activity toward beta-hydroxyamino acids, producing glycine and aldehydes, via a retro-aldol mechanism.
  Evidence for the pathway: by sequence model
